Tagln (MGI:MGI:106012)
Organism: Mus musculus
Type: Gene Ontology causal activity model

Annotated activities:
- Tagln acts causally upstream of or within not cytoskeleton organization [PMID 11158319]